Oxidized-2Fe-2S-Ferredoxins (cpd27739) in ModelSEED biochemistry

formula Fe2R8S2, charge 6; SMILES *[*][Fe+3]1([*]*)[S][Fe+3]([*]*)([*]*)[S]1

Synonyms: an oxidized [2Fe-2S] ferredoxin

MetaCyc Oxidized-2Fe-2S-Ferredoxins

Formed in:
- NAD + H+ + 2 Reduced-2Fe-2S-Ferredoxins <=> NADH + 2 Oxidized-2Fe-2S-Ferredoxins (rxn19700, EC 1.18.1.3)
- 2 S-Adenosyl-L-methionine + Octanoylated-Gcv-H + 2 Reduced-2Fe-2S-Ferredoxins + 2 Sulfurated-Sulfur-Acceptors <=> 2 L-Methionine + 2 H+ + 2 5'-Deoxyadenosine + 2 Oxidized-2Fe-2S-Ferredoxins + PROTEIN-LIPOYLLYSINE + 2 Unsulfurated-Sulfur-Acceptors (rxn41513, EC 2.8.1.8)
- 2 S-Adenosyl-L-methionine + 2 Reduced-2Fe-2S-Ferredoxins + 2 Sulfurated-Sulfur-Acceptors + a-pyruvate-dehydrogenase-E2-protein-Nsup <=> 2 L-Methionine + 2 H+ + 2 5'-Deoxyadenosine + 2 Oxidized-2Fe-2S-Ferredoxins + Pyruvate-dehydrogenase-lipoate + 2 Unsulfurated-Sulfur-Acceptors (rxn42726)
- S-Adenosyl-L-methionine + Dethiobiotin + 2 Reduced-2Fe-2S-Ferredoxins + Sulfurated-Sulfur-Acceptors <=> L-Methionine + 5'-Deoxyadenosine + 9-mercaptodesthiobiotin + 2 Oxidized-2Fe-2S-Ferredoxins + Unsulfurated-Sulfur-Acceptors (rxn42847)
- 2 S-Adenosyl-L-methionine + 16S-rRNA-adenine1408 + 2 Reduced-2Fe-2S-Ferredoxins <=> S-Adenosyl-homocysteine + L-Methionine + 5'-Deoxyadenosine + 23S-rRNA-2-O-methyladenosine1067 + 2 Oxidized-2Fe-2S-Ferredoxins (rxn43069)
- 2 S-Adenosyl-L-methionine + 2 Reduced-2Fe-2S-Ferredoxins + 2 Sulfurated-Sulfur-Acceptors + a-2-oxoglutarate-dehydrogenase-E2-protei <=> 2 L-Methionine + 2 H+ + 2 5'-Deoxyadenosine + 2 Oxidized-2Fe-2S-Ferredoxins + Oxo-glutarate-dehydrogenase-lipoyl + 2 Unsulfurated-Sulfur-Acceptors (rxn43697)
- H+ + NAD-P-OR-NOP + 2 Reduced-2Fe-2S-Ferredoxins <=> NADH-P-OR-NOP + 2 Oxidized-2Fe-2S-Ferredoxins (rxn44938, EC 1.18.1.7)
- 2 S-Adenosyl-L-methionine + Dethiobiotin + 2 Reduced-2Fe-2S-Ferredoxins + Sulfurated-Sulfur-Acceptors <=> 2 L-Methionine + H+ + BIOT + 2 5'-Deoxyadenosine + 2 Oxidized-2Fe-2S-Ferredoxins + Unsulfurated-Sulfur-Acceptors (rxn46205, EC 2.8.1.6)
- 2 S-Adenosyl-L-methionine + 23S-rRNA-adenine-2503 + 2 Reduced-2Fe-2S-Ferredoxins <=> S-Adenosyl-homocysteine + L-Methionine + 5'-Deoxyadenosine + 23S-rRNA-8-methyladenine2503 + 2 Oxidized-2Fe-2S-Ferredoxins (rxn46475, EC 2.1.1.224)
- 2 S-Adenosyl-L-methionine + 23S-rRNA-adenine-2503 + 2 Reduced-2Fe-2S-Ferredoxins <=> S-Adenosyl-homocysteine + L-Methionine + 5'-Deoxyadenosine + 23S-rRNA-2-methyladenine2503 + 2 Oxidized-2Fe-2S-Ferredoxins (rxn46764, EC 2.1.1.192)
- O2 + 2 H+ + Progesterone + 2 Reduced-2Fe-2S-Ferredoxins <=> H2O + 15beta-Hydroxyprogesterone + 2 Oxidized-2Fe-2S-Ferredoxins (rxn47296, EC 1.14.15.8)